MNXR157619: Galactolipid galactosyltransferase(20:5(5Z,8Z,11Z,14Z,17Z)/16:3(6Z,9Z,12Z))

Reaction: Digalactosyl-diacylglycerol(20:5(5Z,8Z,11Z,14Z,17Z)/16:3(6Z,9Z,12Z)) (MNXM1092847) + 1,2-Diacyl-sn-glycerol (dihexadec-9-enoyl, n-C16:1) (MNXM3774) = 1,2-Diacyl-3-O-galactosyl-sn-glycerol(20:5(5Z,8Z,11Z,14Z,17Z)/16:3(6Z,9Z,12Z)) (MNXM1093380) + 1,2-Diacyl-3-beta-D-galactosyl-sn-glycerol (n-C16 1) (MNXM146469)
Not balanced or not checked.
Compounds:
- Digalactosyl-diacylglycerol(20:5(5Z,8Z,11Z,14Z,17Z)/16:3(6Z,9Z,12Z)) (MNXM1092847; biggM:dgdg205n3163n4)
- 1,2-Diacyl-sn-glycerol (dihexadec-9-enoyl, n-C16:1) (MNXM3774; biggM:12dgr161), C35H64O5, charge 0, SMILES CCCCCCC=CCCCCCCCC(=O)OCC(CO)OC(=O)CCCCCCCC=CCCCCCC
- 1,2-Diacyl-3-O-galactosyl-sn-glycerol(20:5(5Z,8Z,11Z,14Z,17Z)/16:3(6Z,9Z,12Z)) (MNXM1093380; biggM:mgdg205n3163n4)
- 1,2-Diacyl-3-beta-D-galactosyl-sn-glycerol (n-C16 1) (MNXM146469; biggM:mgdg161)

The same reaction in each source database:
- BiGG GGGT_EPA_HDTE_4_h (Galactolipid galactosyltransferase(20:5(5Z,8Z,11Z,14Z,17Z)/16:3(6Z,9Z,12Z))): 1,2-Diacyl-sn-glycerol (dihexadec-9-enoyl, n-C16:1) + Digalactosyl-diacylglycerol(20:5(5Z,8Z,11Z,14Z,17Z)/16:3(6Z,9Z,12Z)) = 1,2-Diacyl-3-beta-D-galactosyl-sn-glycerol (n-C16 1) + 1,2-Diacyl-3-O-galactosyl-sn-glycerol(20:5(5Z,8Z,11Z,14Z,17Z)/16:3(6Z,9Z,12Z))
